ITGAV-ITGB3-SPP1 complex

Organism: Homo sapiens

Subunits:
Integrin alpha-V (ITGAV, UniProt P06756). The alpha-V (ITGAV) integrins are receptors for vitronectin, cytotactin, fibronectin, fibrinogen, laminin, matrix metalloproteinase-2, osteopontin, osteomodulin, prothrombin, thrombospondin and vWF. They recognize the sequence R-G-D in a wide array of ligands. In case of HIV-1 infection, the interaction with extracellular viral Tat protein seems to enhance angiogenesis in Kaposi's sarcoma lesions.
Integrin beta-3 (ITGB3, UniProt P05106)
Osteopontin (SPP1, UniProt P10451). Binds tightly to hydroxyapatite. Appears to form an integral part of the mineralized matrix. Probably important to cell-matrix interaction.